Examples of extracted features as enzyme-specific chemical transformation patterns
Simultaneous prediction of enzyme orthologs from chemical transformation patterns for de novo metabolic pathway reconstruction. Yasuo Tabei, et al. Bioinformatics. 2016 Jun 15;32(12):i278-i287. PMC4908344, F4

Examples of extracted features as enzyme-specific chemical transformation patterns. (a) The left panel shows two substrate–product pairs (RP01073 and RP01958) associated with enzyme ortholog K01592, tyrosine decarboxylase. (b) The left panel shows three substrate–product pairs (RP01224, RP04067 and RP01667) associated with enzyme ortholog K00052, 3-isopropylmalate dehydrogenase. In (a) and (b), the chemical graph alignments of the compounds are shown in the middle. Red dashed lines indicate the elimination of chemical bonds, red dotted lines indicate the atoms that change their labels (functional groups), and blue dotted lines indicate the atoms that are preserved during the reaction. The corresponding PACHA feature vectors are shown at the right. Features representing conserved chemical substructures are colored black and the features representing chemical changes are colored red
